Glycogenin-2 (gene GYG2, UniProt O15488, HMDBP01095, locus Xp22.3); also called GN-2, GN2

Organism: Homo sapiens
EC: 2.4.1.186
General function: Involved in transferase activity, transferring glycosyl groups
Specific function: Self-glucosylates, via an inter-subunit mechanism, to form an oligosaccharide primer that serves as substrate for glycogen synthase.
Domains: Glyco_transf_8 (PF01501)

Reactions:
Uridine diphosphate glucose + glycogenin = Uridine 5'-diphosphate + alpha-D-glucosylglycogenin (experimental data)

Pathways:
glycogen biosynthesis

Associated metabolites:
Manganese; Uridine diphosphate glucose; Uridine 5'-diphosphate; Glycogen

Gene Ontology:
Biological process: small molecule metabolic process; glycogen biosynthetic process; glucose metabolic process; glycogen catabolic process
Cellular component: cytosol
Function: transferase activity; catalytic activity; transferase activity, transferring glycosyl groups
Molecular function: glycogenin glucosyltransferase activity

References:
PMID 15489334, PMID 15772651, PMID 10721716, PMID 9346895, PMID 9857012, PMID 11840567